Disease: Aplastic anemia
KEGG disease H01132
Category: Hematologic disease

Aplastic anemia (AA) is a rare disease in which the reduction of the circulating blood cells results from damage to the stem cell pool in bone marrow. Most cases of acquired aplastic anemia are the consequence of an immune-mediated destruction of hematopoiesis. Autoreactive cytotoxic T cells play a key role in the pathogenesis of AA by myelosuppressive cytokines including interferon-gamma. It has been reported that polymorphisms in IFNG are related to AA. A minority of patients with AA has heterozygous mutations in genes encoding the telomerase components TERT or TERC. Immunosuppressive therapy (IST) is one of the main treatment modalities for AA, although most patients with telomerase mutations do not respond adequately to IST.

Genes
TERC (telomerase RNA component)
TERT (telomerase reverse transcriptase)
IFNG (interferon gamma)
PRF1 (perforin 1)
SBDS (SBDS ribosome maturation factor)
NBN (nibrin)

Pathways
IL-17 signaling pathway (hsa04657)
Natural killer cell mediated cytotoxicity (hsa04650)
Th17 cell differentiation (hsa04659)
Osteoclast differentiation (hsa04380)
Antigen processing and presentation (hsa04612)

Networks
Double-strand break repair (nt06506)
Telomere length regulation (nt06510)

Drugs
Oxymetholone
Ticlopidine hydrochloride
Eltrombopag olamine
Eltrombopag choline

Classification
Human diseases in ICD-11 classification > 03 Diseases of the blood or blood-forming organs > Anaemias or other erythrocyte disorders > 3A70  Aplastic anaemia
Pathway-based classification of diseases > Replication, repair and transcription > nt06510  Telomere length regulation
Pathway-based classification of diseases > Replication, repair and transcription > nt06506  Double-strand break repair

Cross-references
ICD-11: 3A70
MeSH: D000741
OMIM: 609135

References
Calado RT. Telomeres and marrow failure. Hematology Am Soc Hematol Educ Program 338-43 (2009) PMID:20008219 [TERC, TERT]
Lee YG et al. Impact of cytokine gene polymorphisms on risk and treatment outcomes of aplastic anemia. Ann Hematol 90:515-21 (2011) PMID:20953611 [IFNG]
Solomou EE et al. Perforin gene mutations in patients with acquired aplastic anemia. Blood 109:5234-7 (2007) PMID:17311987 [PRF1]
Calado RT et al. Mutations in the SBDS gene in acquired aplastic anemia. Blood 110:1141-6 (2007) PMID:17478638 [SBDS]
Shimada H et al. First case of aplastic anemia in a Japanese child with a homozygous missense mutation in the NBS1 gene (I171V) associated with genomic instability. Hum Genet 115:372-6 (2004) PMID:15338273 [NBN]
